Reaction: alpha-D-Gal-(1->4)-beta-D-Gal-(1<->1')-Cer(d18:1(4E)) + H2O = D-galactose + a cerebroside
Not balanced or not checked.
Compounds:
- alpha-D-Gal-(1->4)-beta-D-Gal-(1<->1')-Cer(d18:1(4E)) (MNXM1104230; chebi:143595), C31H56NO13*, charge 0, SMILES [*]C(=O)N[C@@H](CO[C@@H]1O[C@H](CO)[C@H](O[C@H]2O[C@H](CO)[C@H](O)[C@H](O)[C@H]2O)[C@H](O)[C@H]1O)[C@H](O)/C=C/CCCCCCCCCCCCC
- H2O (WATER; mnx:WATER), H2O, charge 0, SMILES [H]O[H]
- D-galactose (MNXM1108176; chebi:4139), C6H12O6, charge 0, SMILES OC[C@H]1OC(O)[C@H](O)[C@@H](O)[C@H]1O
- a cerebroside (MNXM96917; metacycM:Cerebrosides), C10H17NO8*2, charge 0, SMILES [*]C(=O)N[C@@H](CO[C@@H]1O[C@H](CO)C(O)[C@H](O)[C@H]1O)[C@@H]([*])O

The same reaction in each source database:
- ModelSEED: H2O + Digalactosylceramide = Galactose + Cerebroside

Names: Digalactosylceramide galactohydrolase; R04019; alpha-galactosidase
EC numbers: 3.2.1.22 (alpha-galactosidase)
Source identifiers: ModelSEED rxn11587
MetaNetX MNXR136695
